Transcription factor: HRK (harakiri, BCL2 interacting protein)
Species: Homo sapiens
Database: OmniPath curated transcription factor targets

Targets, with the resources that list them (1):
- FOS (Fos proto-oncogene, AP-1 transcription factor subunit): KEGG
